Type: peptide

Targets:
- nicotinic acetylcholine receptor α1 subunit [CHRNA1] (antagonist, selective; human)
- nicotinic acetylcholine receptor α7 subunit [CHRNA7] (antagonist, selective; pKd 8.3-9.1; human; (α7)5)
- nicotinic acetylcholine receptor α8 subunit (avian) (pKd 8.3; human; native α8*)
- nicotinic acetylcholine receptor α9 subunit [CHRNA9] (antagonist; human)

Ligand: [3H]α-bungarotoxin